Reaction: N(4)-(alpha-D-Man-(1->2)-alpha-D-Man-(1->2)-alpha-D-Man-(1->3)-[alpha-D-Man-(1->2)-alpha-D-Man-(1->3)-[alpha-D-Man-(1->2)-alpha-D-Man-(1->6)]-alpha-D-Man-(1->6)]-beta-D-Man-(1->4)-beta-D-GlcNAc-(1->4)-beta-D-GlcNAc)-L-asparaginyl-[protein] (N-glucan mannose isomer 9A1,2,3B1,2,3) + 4 H2O = N(4)-(alpha-D-Man-(1->3)-[alpha-D-Man-(1->3)-[alpha-D-Man-(1->6)]-alpha-D-Man-(1->6)]-beta-D-Man-(1->4)-beta-D-GlcNAc-(1->4)-beta-D-GlcNAc)-L-asparaginyl-[protein] (N-glucan mannose isomer 5A1,2) + 4 beta-D-mannose
Not balanced or not checked.
Compounds:
- N(4)-(alpha-D-Man-(1->2)-alpha-D-Man-(1->2)-alpha-D-Man-(1->3)-[alpha-D-Man-(1->2)-alpha-D-Man-(1->3)-[alpha-D-Man-(1->2)-alpha-D-Man-(1->6)]-alpha-D-Man-(1->6)]-beta-D-Man-(1->4)-beta-D-GlcNAc-(1->4)-beta-D-GlcNAc)-L-asparaginyl-[protein] (N-glucan mannose isomer 9A1,2,3B1,2,3) (MNXM1090859; rheaG:14356)
- H2O (WATER; mnx:WATER), H2O, charge 0, SMILES [H]O[H]
- N(4)-(alpha-D-Man-(1->3)-[alpha-D-Man-(1->3)-[alpha-D-Man-(1->6)]-alpha-D-Man-(1->6)]-beta-D-Man-(1->4)-beta-D-GlcNAc-(1->4)-beta-D-GlcNAc)-L-asparaginyl-[protein] (N-glucan mannose isomer 5A1,2) (MNXM1090867; rheaG:14367)
- beta-D-mannose (MNXM731842; chebi:28563), C6H12O6, charge 0, SMILES OC[C@H]1O[C@@H](O)[C@@H](O)[C@@H](O)[C@@H]1O

The same reaction in each source database:
- Rhea: N(4)-(alpha-D-Man-(1->2)-alpha-D-Man-(1->2)-alpha-D-Man-(1->3)-[alpha-D-Man-(1->2)-alpha-D-Man-(1->3)-[alpha-D-Man-(1->2)-alpha-D-Man-(1->6)]-alpha-D-Man-(1->6)]-beta-D-Man-(1->4)-beta-D-GlcNAc-(1->4)-beta-D-GlcNAc)-L-asparaginyl-[protein] (N-glucan mannose isomer 9A1,2,3B1,2,3) + 4 H2O = N(4)-(alpha-D-Man-(1->3)-[alpha-D-Man-(1->3)-[alpha-D-Man-(1->6)]-alpha-D-Man-(1->6)]-beta-D-Man-(1->4)-beta-D-GlcNAc-(1->4)-beta-D-GlcNAc)-L-asparaginyl-[protein] (N-glucan mannose isomer 5A1,2) + 4 beta-D-mannose

Names: mannosyl-oligosaccharide 1,2-alpha-mannosidase
EC numbers: 3.2.1.113 (mannosyl-oligosaccharide 1,2-alpha-mannosidase)
Source identifiers: Rhea 56008
MetaNetX MNXR170620
